Curated chemical-gene interactions, Comparative Toxicogenomics Database
Organism: Homo sapiens

Effects on cell and tissue processes:
- [Uranium affects Lewis a epitope biosynthetic process] which results in increased secretion of the compound, in Kidney Tubules, Proximal, Epithelial Cells, Cell Line (PMID 35525329)

Compound: CA-19-9 Antigen (MeSH D018395)
